KIR2DS2: pathway-derived functional interactions
Reactome functional interaction network. Organism: Homo sapiens.

- KIR2DS2 is functionally linked, without direction, to [same complex, shared input] B2M, HLA-C, TYROBP.